# Faricimab Action Pathway (SMP0126914)

Organism: Homo sapiens
Category: Metabolite Pathway / Drug Action

## Summary
Faricimab, an IgG1-derived bispecific antibody, is designed to address retinal vascular diseases like age-related macular degeneration (AMD) and diabetic macular edema (DME) by targeting both vascular endothelial growth factor A (VEGF-A) and angiopoietin-2 (Ang-2). These diseases often result from retinal ischemia and the subsequent formation of new blood vessels (neovascularization). While existing treatments like aflibercept and ranibizumab focus solely on inhibiting VEGF-A, faricimab's unique mechanism involves binding to and depleting both VEGF-A and Ang-2. This dual action is aimed at improving therapeutic outcomes, especially in patients who may not respond well to anti-VEGF-A therapy alone. Faricimab is indicated for the treatment of neovascular (wet) age-related macular degeneration (nAMD) and diabetic macular edema (DME).

## Proteins
Antithrombin-III (SERPINC1, P01008); Coagulation factor X (F10, P00742); Prothrombin (F2, P00734); Fibrinogen alpha chain (FGA, P02671); Fibrinogen beta chain (FGB, P02675); Fibrinogen gamma chain (FGG, P02679)

## Compounds and other labels in the diagram
Calcium; Inhibition

## References
PMID 29126136, PMID 6688357, PMID 2990550, PMID 14702039, PMID 6298709, PMID 6572945, PMID 8476848, PMID 1902434, PMID 3768336